Monuron-TCA
KEGG compound C19088
Also called: Monuron TCA

[Properties]
Formula: C9H11ClN2O. C2HCl3O2
Exact mass: 359.9602
Mol weight: 362.0366

[Classification]
Pesticides > Obsolete pesticides > Herbicides > Phenylurea herbicides

[Cross-references]
CAS: 140-41-0
PubChem: 124489760
ChEBI: 82210
